Candidate Homo sapiens genes, from OCR of the figure and alias matching: CAT, TRPM2, TLR4, NLRP3, IL1B, CXCL8, NEK7, GSDMD

Caption: NLRP3 inflammasome priming and activation.Signal 1 (priming, left) is mediated by the engagement of the Toll-like receptor (TLR) signaling pathway, which detects structurally conserved molecules derived from microbes and leads to NF-κB-mediated up-regulation of intracellular level of NLRP3, pro-IL-1β and pro-IL-18. Signal 2 (activation; right) is provided by a wide range of pathogens-associated molecular patterns (PAMPs) or damage-associated molecular patterns (DAMPs), such as pore forming toxins, particulate matters and ATP, that converge to K+ efflux, Ca2+ influx, lysosomal disruption and mitochondrial reactive oxygen species (mtROS) production. The assembly of NLRP3 inflammasome requires NEK7 and culminates in the activation of caspase-1, which in turn converts pro-IL-1β and pro-IL-18 into their mature forms. Caspase-1 also cleaves gasdermin D (GSDMD), whose active N-terminal fragment inserts and forms pores in the plasma membrane, inducing pyroptosis as well as releasing IL-1β and IL-18 to the extracellular milieu.
Paper: TRPM2, linking oxidative stress and Ca2+ permeation to NLRP3 inflammasome activation. Longfei Wang, et al. Curr Opin Immunol. ;62:131-135. PMC7533107, Figure 1
Pathway figure: TRPM2, linking oxidative stress and Ca2+ permeation to NLRP3 inflammasome activation
